AnsR regulon
Arthrobacter chlorophenolicus A6, RegPrecise 3

Biological process: Aspartate utilization; Asparagine degradation
Regulator family: GntR/Others
Regulator locus tag: Achl_3756
Regulog: AnsR - Micrococcineae
Regulator type: Transcription factor
Size: 4 genes in 1 operons
Method: comparative genomics reconstruction; positions are relative to the first gene's start codon

Regulated operons:
Operon ansR-ansA-aspA-ansP
  Site: ACCTGTCAGACAGCC at 4 (score 5.7)
  ansR (Achl_3756): L-asparagine operon repressor, GntR family
  ansA (Achl_3757): L-asparaginase (EC 3.5.1.1)
  aspA (Achl_3758): Aspartate ammonia-lyase (EC 4.3.1.1)
  ansP (Achl_3759): L-asparagine permease
